4-hydroxymuconic-semialdehyde dehydrogenase
Rhea reaction RHEA:22420

Enzyme classification: EC 1.2.1.61, 4-hydroxymuconic-semialdehyde dehydrogenase
Equation: cis,trans-4-hydroxymuconate semialdehyde + NAD(+) + H2O = maleylacetate + NADH + 2 H(+)
Left side:
- cis,trans-4-hydroxymuconate semialdehyde [(2Z,4E)-4-hydroxymuconic semialdehyde(1−)]: CHEBI:58434; formula C6H5O4, charge -1; SMILES O=C/C=C(O)\C=C/C(=O)[O-]
- NAD(+) [NAD(1−)]: CHEBI:57540; formula C21H26N7O14P2, charge -1; SMILES NC(=O)c1ccc[n+]([C@@H]2O[C@H](COP(=O)([O-])OP(=O)([O-])OC[C@H]3O[C@@H](n4cnc5c(N)ncnc54)[C@H](O)[C@@H]3O)[C@@H](O)[C@H]2O)c1
- H2O [water]: CHEBI:15377; formula H2O, charge 0; SMILES O
Right side:
- maleylacetate: CHEBI:16468; formula C6H4O5, charge -2; SMILES O=C([O-])/C=C\C(=O)CC(=O)[O-]
- NADH [NADH(2−)]: CHEBI:57945; formula C21H27N7O14P2, charge -2; SMILES NC(=O)C1=CN([C@@H]2O[C@H](COP(=O)([O-])OP(=O)([O-])OC[C@H]3O[C@@H](n4cnc5c(N)ncnc54)[C@H](O)[C@@H]3O)[C@@H](O)[C@H]2O)C=CC1
- 2 x H(+) [hydron]: CHEBI:15378; formula H, charge 1; SMILES [H+]
Reaction SMILES (left to right): O=C/C=C(O)\C=C/C(=O)[O-].NC(=O)C1=CC=C[N+]([C@@H]2O[C@H](COP(=O)([O-])OP(=O)([O-])OC[C@H]3O[C@@H](N4C=NC5=C4N=CN=C5N)[C@H](O)[C@@H]3O)[C@@H](O)[C@H]2O)=C1.[H]O[H]>>O=C([O-])/C=C\C(=O)CC(=O)[O-].NC(=O)C1=CN([C@@H]2O[C@H](COP(=O)([O-])OP(=O)([O-])OC[C@H]3O[C@@H](N4C=NC5=C4N=CN=C5N)[C@H](O)[C@@H]3O)[C@@H](O)[C@H]2O)C=CC1.[H+].[H+]
Status: approved, chemically balanced.
Gene Ontology function: GO:0018481 4-hydroxymuconic-semialdehyde dehydrogenase (NAD+) activity
Cross-references: MetaCyc 1.2.1.61-RXN; KEGG R05236
Specific form of: an aldehyde + NAD(+) + H2O = a carboxylate + NADH + 2 H(+) (RHEA:16185)

Literature: PMID:22380602, PMID:16348446
